MNXR163161: reaction in the MetaNetX namespace

Reaction: pyruvate (MNXM23) [side 1] + UDP-N-acetyl-3-O-(1-carboxyvinyl)-alpha-D-glucosamine (MNXM731472) [side 1] + phosphate (MNXM9) [side 1] = UDP-N-acetyl-3-O-(1-carboxyvinyl)-alpha-D-glucosamine (MNXM731472) [side 2] + phosphoenolpyruvate (MNXM73) [side 1] + H2O (WATER) [side 1]
Mass and charge balanced. Transport between compartments.
Compounds:
- pyruvate (MNXM23; chebi:15361), C3H3O3, charge -1, SMILES CC(=O)C(=O)[O-]
- UDP-N-acetyl-3-O-(1-carboxyvinyl)-alpha-D-glucosamine (MNXM731472; chebi:68483), C20H26N3O19P2, charge -3, SMILES C=C(O[C@H]1[C@H](O)[C@@H](CO)O[C@H](OP(=O)([O-])OP(=O)([O-])OC[C@H]2O[C@@H](N3C=CC(=O)NC3=O)[C@H](O)[C@@H]2O)[C@@H]1NC(C)=O)C(=O)[O-]
- phosphate (MNXM9; chebi:43474), HO4P, charge -2, SMILES [H]OP(=O)([O-])[O-]
- phosphoenolpyruvate (MNXM73; chebi:58702), C3H2O6P, charge -3, SMILES C=C(OP(=O)([O-])[O-])C(=O)[O-]
- H2O (WATER; mnx:WATER), H2O, charge 0, SMILES [H]O[H]

The same reaction in each source database:
- BiGG UACCpts: 3 H+ [cytosol] + Phosphate [cytosol] + Pyruvate [cytosol] + UDP-N-acetyl-3-O-(1-carboxyvinyl)-D-glucosamine [cytosol] = H2O H2O [cytosol] + Phosphoenolpyruvate [cytosol] + UDP-N-acetyl-3-O-(1-carboxyvinyl)-D-glucosamine [extracellular]
